Text mining of the figure suggests these Homo sapiens genes: PRKAR2A, NFKB1, TLR4, PRKACG, PRKAR1A, PRKAR1B, MYD88, PRKACB, PRKACA, AKAP13, HMOX1, PRKAR2B, IRF6

Caption: Schematic representation of the proposed mechanism by which PGE2signaling amplifies COX-2 expression through an autocrine manner in LPS-stimulated macrophages. Upon LPS binding to the toll-like receptor 4 (TLR4), the NF-κB signaling pathway becomes activated, leading to an increase in COX-2 expression, which in turn activates cAMP/PKA/AKAP through the production of PGE2. The PKA-AKAP complex blocks HO-1 activity, which results in enhanced translocation of NF-κB p65 to the nucleus.
Paper: Suppression of Heme Oxygenase-1 by Prostaglandin E2-Protein Kinase A-A-Kinase Anchoring Protein Signaling Is Central for Augmented Cyclooxygenase-2 Expression in Lipopolysaccharide-Stimulated RAW 264.7 Macrophages. Jae-Hyoung Lee, et al. Allergy Asthma Immunol Res. 2013 Sep;5(5):329-336. PMC3756181, F7
Pathway figure: The proposed mechanism by which PGE2signaling amplifies COX-2 expression through an autocrine manner in LPS-stimulated macrophages
